MNXR185709: reaction in the MetaNetX namespace

Reaction: Protein-Histidines (MNXM680853) + (2R)-2,3-bisphosphoglycerate (MNXM892) = N(pros)-phospho-L-histidine residue (MNXM726468) + CPD-16758 (MNXM744241)
Not balanced or not checked.
Compounds:
- Protein-Histidines (MNXM680853; seedM:cpd27934), C6H8N3O*2, charge 1, SMILES [*][NH2+][C@@H](CC1=CNC=N1)C([*])=O
- (2R)-2,3-bisphosphoglycerate (MNXM892; chebi:58248), C3H3O10P2, charge -5, SMILES O=C([O-])[C@@H](COP(=O)([O-])[O-])OP(=O)([O-])[O-]
- N(pros)-phospho-L-histidine residue (MNXM726468; chebi:64837), C6H6N3O4P*2, charge -2, SMILES [*]N[C@@H](CC1=CN=CN1P(=O)([O-])[O-])C([*])=O
- CPD-16758 (MNXM744241; seedM:cpd36467), C3H3O4*2, charge -1, SMILES [*]OC[C@@H](O[*])C(=O)[O-]

The same reaction in each source database:
- ModelSEED rxn44408: DPG + Protein-Histidines = PTSH-PHOSPHORYLATED + CPD-16758
